Pathway figure: Biotin-biosynthetic pathways and the relevant genes in C
Paper: Development of Biotin-Prototrophic and -Hyperauxotrophic Corynebacterium glutamicum Strains. Masato Ikeda, et al. Appl Environ Microbiol. 2013 Aug;79(15):4586-4594. PMC3719520, Fig 1
Text mining of the figure suggests these Homo sapiens genes: NDUFAB1

Caption: Biotin-biosynthetic pathways and the relevant genes in C. glutamicum. The biotin precursor pimelate thioester is either a CoA derivative or an ACP derivative. The products of the FAS-I-type fatty acid synthetases encoded by fasA and fasB are considered to be acyl-CoAs because the closely related C. ammoniagenes (previously referred to as Brevibacterium ammoniagenes) has been shown to generate CoA derivatives (). The biotin-biosynthetic pathway of C. glutamicum is incomplete due to the lack of the bioF gene and probably the gene(s) for the de novo synthesis of pimeloyl-CoA (or -ACP). For the synthesis of a pimelate moiety, two different routes have been proposed: the E. coli bioC-bioH route (dotted arrows) and the B. subtilis bioI route (thick gray arrow). Both routes are believed to depend on fatty acid synthesis, but at different levels. In E. coli, BioC catalyzes methylation of malonyl-CoA to form malonyl-CoA methyl ester, which enters the fatty-acid-biosynthetic pathway to generate pimeloyl-ACP methyl ester after two cycles of chain elongation (). The methyl ester moiety is cleaved by BioH to produce the biotin precursor pimeloyl-ACP (). In B. subtilis, BioI catalyzes oxidative C-C bond cleavage of long-chain acyl-ACPs to produce pimeloyl-ACP (). The process of incorporating exogenous pimelic acid into the biotin-biosynthetic pathway remains unclear in C. glutamicum, whereas in B. subtilis, this step is catalyzed by the bioW gene product (). The uptake of pimelic acid is considered to occur by passive diffusion, as is the case with E. coli and several other bacteria (). In this study, the E. coli bioBF genes and the B. subtilis bioI gene were introduced into C. glutamicum to establish the biotin prototroph, while the endogenous bioY gene was deleted in C. glutamicum to establish the biotin hyperauxotroph.
